# EPHA1
Organism: Homo sapiens
Protein name: Ephrin type-A receptor 1

Receptors in cell-cell communication lists:
EFNA3 (Ephrin-A3): listed by Baccin 2019 (via LIANA), ConnectomeDB2025, OmniPath ligrecextra; most lists have ligand and receptor the other way round; PMID 22568954
EFNA1 (Ephrin-A1): listed by ConnectomeDB2025, HPMR (via LIANA); most lists have ligand and receptor the other way round; inferred from the human pair; PMID 22568954
B4DXG7: listed by OmniPath ligrecextra
EFNA2 (Ephrin-A2): listed by ConnectomeDB2025; most lists have ligand and receptor the other way round; inferred from the human pair; PMID 22568954
EFNA4 (Ephrin-A4): listed by ConnectomeDB2025; most lists have ligand and receptor the other way round; inferred from the human pair; PMID 22568954
EFNA5 (Ephrin-A5): listed by ConnectomeDB2025; most lists have ligand and receptor the other way round; PMID 22568954
FGFR1 (Fibroblast growth factor receptor 1): listed by Cellinker (via LIANA)
FGFR3 (Fibroblast growth factor receptor 3): listed by Cellinker (via LIANA)
GPI (Glucose-6-phosphate isomerase): listed by Cellinker (via LIANA)